CRP regulon
Salmonella enterica subsp. enterica serovar Typhimurium str. LT2, CollecTF

Regulator gene: P0A2T6, catabolite activator protein (CAP)

Activated targets (1):
- pepT (STM1227), aminotripeptidase: site AAAAGTGACCTGACGCAATATTTGTCTTTTCTTGCTTATT at NC_003197.1:1313344-1313383, Beta-gal reporter assay, Primer Extension assay, Site directed mutagenesis, PMID 9068635
